AMP biosynthesis via salvage pathway in Rhodopseudomonas palustris (strain HaA2)

Class: Purine metabolism

Sub-pathway: AMP from adenine
Step 1 of 1: Adenine phosphoribosyltransferase, gene apt (RPB_4317), UniProt Q2IS06, EC 2.4.2.7
  AMP + diphosphate = 5-phospho-alpha-D-ribose 1-diphosphate + adenine [RHEA:16609]
  Location: Cytoplasm
  Evidence for the pathway: by sequence model
